Rbfox2: innate immunity interactions
Curated in InnateDB. Organism: Mus musculus.

Rbfox2 physically interacts with Stat3 (physical interaction; Rbfox2 dna). chromatin immunoprecipitation assays, fibroblast, PMID 18065416